1,2-dilauroylphosphatidylcholine
Homo sapiens, Comparative Toxicogenomics Database, MeSH C015153

1,2-dilauroylphosphatidylcholine results in increased activity of protein:
- PON1 (PMID 12963475)

Interactions in context:
- [1,2-dilauroylphosphatidylcholine co-treated with 1,2-oleoylphosphatidylcholine co-treated with Phosphatidylserines co-treated with Sodium Cholate] results in increased activity of CYP3A4 protein (PMID 1627548)
